Organism: Homo sapiens

Receptors in cell-cell communication lists:
- PTH1R (Parathyroid hormone/parathyroid hormone-related peptide receptor): listed by CellCall (via LIANA), CellChatDB (via LIANA), CellChatDB v2, CellPhoneDB (via LIANA), CellPhoneDB v5, CellTalkDB, Cellinker (via LIANA), ConnectomeDB2025, ICELLNET v2, LIANA consensus, LRdb, NicheNet v1, NicheNet v2, OmniPath ligrecextra, Pavlicev 2017, Qiao 2014, Ramilowski 2015, connectomeDB2020, iTALK; [this ligand] signalling; secreted signaling; KEGG: hsa04080; Signaling by Parathyroid hormone; ligand-receptor; secreted ligand; literature supported; stimulation; PMID 12947048, 9108031, 31594997, 18981475, 36482086, 19674967, 35932760, 29444827, 37148874
- PTH2R (Parathyroid hormone 2 receptor): listed by CellChatDB (via LIANA), CellChatDB v2, CellPhoneDB (via LIANA), CellPhoneDB v5, CellTalkDB, Cellinker (via LIANA), ConnectomeDB2025, HPMR (via LIANA), ICELLNET v2, LIANA consensus, LRdb, NicheNet v1, NicheNet v2, OmniPath ligrecextra, Pavlicev 2017, Qiao 2014, Ramilowski 2015, connectomeDB2020, iTALK; [this ligand] signalling; secreted signaling; KEGG: hsa04080; Signaling by Parathyroid hormone; ligand-receptor; secreted ligand; literature supported; stimulation; PMID 7797535, 9482662, 11861531
- ADCYAP1R1 (Pituitary adenylate cyclase-activating polypeptide type I receptor): listed by CellTalkDB, LIANA consensus, LRdb, NicheNet v1, NicheNet v2, OmniPath ligrecextra; predicted; PMID 32196115
- ADRB2 (Beta-2 adrenergic receptor): listed by CellTalkDB, LIANA consensus, LRdb, NicheNet v1, NicheNet v2, OmniPath ligrecextra; predicted; PMID 32196115
- ADRB3 (Beta-3 adrenergic receptor): listed by CellTalkDB, LIANA consensus, LRdb, NicheNet v1, NicheNet v2, OmniPath ligrecextra; predicted; PMID 32196115
- GPR20 (G protein-coupled receptor 20): listed by CellTalkDB, LIANA consensus, LRdb, NicheNet v1, NicheNet v2, OmniPath ligrecextra; predicted; PMID 32196115
- GPR84 (G protein-coupled receptor 84): listed by CellTalkDB, LIANA consensus, LRdb, NicheNet v1, NicheNet v2, OmniPath ligrecextra; predicted; PMID 32196115
- RAMP2 (Receptor activity-modifying protein 2): listed by CellTalkDB, LIANA consensus, LRdb, NicheNet v1, NicheNet v2, OmniPath ligrecextra; predicted; PMID 32196115
- RAMP3 (Receptor activity-modifying protein 3): listed by CellTalkDB, LIANA consensus, LRdb, NicheNet v1, NicheNet v2, OmniPath ligrecextra; predicted; PMID 32196115
- TSHR (Thyrotropin receptor): listed by CellTalkDB, LIANA consensus, LRdb, NicheNet v1, NicheNet v2, OmniPath ligrecextra; predicted; PMID 32196115
- VIPR1 (Vasoactive intestinal polypeptide receptor 1): listed by CellTalkDB, LIANA consensus, LRdb, NicheNet v1, NicheNet v2, OmniPath ligrecextra; predicted; PMID 32196115
- LRP6 (Low-density lipoprotein receptor-related protein 6): listed by CellTalkDB, ConnectomeDB2025, LIANA consensus, NicheNet v2; inferred from the human pair; PMID 22589223
- ADORA2A (Adenosine receptor A2a): listed by NicheNet v1; predicted
- ADORA2B (Adenosine receptor A2b): listed by NicheNet v1; predicted
- ADRB1 (Beta-1 adrenergic receptor): listed by NicheNet v1; predicted
- AVPR2 (Vasopressin V2 receptor): listed by NicheNet v1; predicted
- CALCR (Calcitonin receptor): listed by NicheNet v1; predicted
- CALCRL (Calcitonin gene-related peptide type 1 receptor): listed by NicheNet v1; predicted
- CRHR1 (Corticotropin-releasing hormone receptor 1): listed by NicheNet v1; predicted
- CRHR2 (Corticotropin-releasing hormone receptor 2): listed by NicheNet v1; predicted
- DRD1 (Dopamine receptor D1): listed by NicheNet v1; predicted
- DRD5 (Dopamine receptor D5): listed by NicheNet v1; predicted
- FSHR (Follicle-stimulating hormone receptor): listed by NicheNet v1; predicted
- GCGR (Glucagon receptor): listed by NicheNet v1; predicted
- GHRHR (Growth hormone-releasing hormone receptor): listed by NicheNet v1; predicted
- GIPR (Gastric inhibitory polypeptide receptor): listed by NicheNet v1; predicted
- GLP1R (Glucagon-like peptide 1 receptor): listed by NicheNet v1; predicted
- GLP2R (Glucagon-like peptide 2 receptor): listed by NicheNet v1; predicted
- GPBAR1 (G protein-coupled bile acid receptor 1): listed by NicheNet v1; predicted
- GPR15 (G protein-coupled receptor 15): listed by NicheNet v1; predicted
- GPR150 (Probable G protein-coupled receptor 150): listed by NicheNet v1; predicted
- GPR176 (G protein-coupled receptor 176): listed by NicheNet v1; predicted
- GPR25 (C-X-C chemokine receptor GPR25): listed by NicheNet v1; predicted
- GPR27 (Probable G protein-coupled receptor 27): listed by NicheNet v1; predicted
- GPR45 (Probable G protein-coupled receptor 45): listed by NicheNet v1; predicted
- GPR83 (G protein-coupled receptor 83): listed by NicheNet v1; predicted
- HRH2 (Histamine H2 receptor): listed by NicheNet v1; predicted
- HTR4 (5-hydroxytryptamine receptor 4): listed by NicheNet v1; predicted
- HTR6 (5-hydroxytryptamine receptor 6): listed by NicheNet v1; predicted
- HTR7 (5-hydroxytryptamine receptor 7): listed by NicheNet v1; predicted
- LHCGR (Lutropin-choriogonadotropic hormone receptor): listed by NicheNet v1; predicted
- MC1R (Melanocyte-stimulating hormone receptor): listed by NicheNet v1; predicted
- MC2R (Adrenocorticotropic hormone receptor): listed by NicheNet v1; predicted
- MC3R (Melanocortin receptor 3): listed by NicheNet v1; predicted
- MC4R (Melanocortin receptor 4): listed by NicheNet v1; predicted
- MC5R (Melanocortin receptor 5): listed by NicheNet v1; predicted
- NPSR1 (Neuropeptide S receptor): listed by NicheNet v1; predicted
- PTGDR (Prostaglandin D2 receptor): listed by NicheNet v1; predicted
- PTGER2 (Prostaglandin E2 receptor EP2 subtype): listed by NicheNet v1; predicted
- PTGER4 (Prostaglandin E2 receptor EP4 subtype): listed by NicheNet v1; predicted
- PTGIR (Prostacyclin receptor): listed by NicheNet v1; predicted
- RAMP1 (Receptor activity-modifying protein 1): listed by NicheNet v1; predicted
- RXFP1 (Relaxin receptor 1): listed by NicheNet v1; predicted
- RXFP2 (Relaxin receptor 2): listed by NicheNet v1; predicted
- SCTR (Secretin receptor): listed by NicheNet v1; predicted
- TAAR1 (Trace amine-associated receptor 1): listed by NicheNet v1; predicted
- VIPR2 (Vasoactive intestinal polypeptide receptor 2): listed by NicheNet v1; predicted

Ligand: PTH
Protein name: Parathyroid hormone